fluoranthene (part 2 of 4)
Mus musculus, Comparative Toxicogenomics Database, MeSH C007738

- [1-methylanthracene co-treated with fluoranthene] results in increased expression of FAM110C mRNA (PMID 28329830)
- [1-methylanthracene co-treated with fluoranthene] results in increased expression of FAM118A mRNA (PMID 28329830)
- [1-methylanthracene co-treated with fluoranthene] results in decreased expression of FAM136A mRNA (PMID 28329830)
- [1-methylanthracene co-treated with fluoranthene] results in increased expression of FAM13B mRNA (PMID 28329830)
- [1-methylanthracene co-treated with fluoranthene] results in decreased expression of FAM149A mRNA (PMID 28329830)
- [1-methylanthracene co-treated with fluoranthene] results in decreased expression of FAM162A mRNA (PMID 28329830)
- [1-methylanthracene co-treated with fluoranthene] results in decreased expression of FAM83H mRNA (PMID 28329830)
- [1-methylanthracene co-treated with fluoranthene] results in increased expression of FBXO32 mRNA (PMID 28329830)
- [1-methylanthracene co-treated with fluoranthene] results in increased expression of FBXO33 mRNA (PMID 28329830)
- [1-methylanthracene co-treated with fluoranthene] results in decreased expression of FDFT1 mRNA (PMID 28329830)
- [1-methylanthracene co-treated with fluoranthene] results in decreased expression of FDPS mRNA (PMID 28329830)
- [1-methylanthracene co-treated with fluoranthene] results in increased expression of FGD6 mRNA (PMID 28329830)
- [1-methylanthracene co-treated with fluoranthene] results in decreased expression of FGF18 mRNA (PMID 28329830)
- [1-methylanthracene co-treated with fluoranthene] results in increased expression of FGF2 mRNA (PMID 28329830)
- [1-methylanthracene co-treated with fluoranthene] results in increased expression of FGF21 mRNA (PMID 28329830)
- [1-methylanthracene co-treated with fluoranthene] results in increased expression of FGF5 mRNA (PMID 28329830)
- [1-methylanthracene co-treated with fluoranthene] results in increased expression of FGF7 mRNA (PMID 28329830)
- SB 203580 inhibits the reaction [[1-methylanthracene co-treated with fluoranthene] results in increased expression of FGF7 mRNA] (PMID 28329830)
- [1-methylanthracene co-treated with fluoranthene] results in decreased expression of FN3KRP mRNA (PMID 28329830)
- [1-methylanthracene co-treated with fluoranthene] results in increased expression of FNIP2 mRNA (PMID 28329830)
- [1-methylanthracene co-treated with fluoranthene] results in increased expression of FOS mRNA (PMID 28329830)
- [1-methylanthracene co-treated with fluoranthene] results in increased expression of FOSL1 mRNA (PMID 28329830)
- SB 203580 inhibits the reaction [[1-methylanthracene co-treated with fluoranthene] results in increased expression of FOSL1 mRNA] (PMID 28329830)
- [1-methylanthracene co-treated with fluoranthene] results in increased expression of FOSL2 mRNA (PMID 28329830)
- [1-methylanthracene co-treated with fluoranthene] results in increased expression of FOXF2 mRNA (PMID 28329830)
- [1-methylanthracene co-treated with fluoranthene] results in increased expression of FOXJ3 mRNA (PMID 28329830)
- [1-methylanthracene co-treated with fluoranthene] results in increased expression of FOXO6 mRNA (PMID 28329830)
- [1-methylanthracene co-treated with fluoranthene] results in decreased expression of FST mRNA (PMID 28329830)
- [1-methylanthracene co-treated with fluoranthene] results in decreased expression of FZD2 mRNA (PMID 28329830)
- [1-methylanthracene co-treated with fluoranthene] results in increased expression of GAB2 mRNA (PMID 28329830)
- [1-methylanthracene co-treated with fluoranthene] results in increased expression of GADD45A mRNA (PMID 28329830)
- [1-methylanthracene co-treated with fluoranthene] results in increased expression of GADD45B mRNA (PMID 28329830)
- [1-methylanthracene co-treated with fluoranthene] results in decreased expression of GADD45G mRNA (PMID 28329830)
- [1-methylanthracene co-treated with fluoranthene] results in increased expression of GADD45G mRNA (PMID 28329830)
- [1-methylanthracene co-treated with fluoranthene] results in decreased expression of GALNT12 mRNA (PMID 28329830)
- [1-methylanthracene co-treated with fluoranthene] results in decreased expression of GATA2 mRNA (PMID 28329830)
- [1-methylanthracene co-treated with fluoranthene] results in increased expression of GATA4 mRNA (PMID 28329830)
- [1-methylanthracene co-treated with fluoranthene] results in increased expression of GCH1 mRNA (PMID 28329830)
- [1-methylanthracene co-treated with fluoranthene] results in increased expression of GDNF mRNA (PMID 28329830)
- [1-methylanthracene co-treated with fluoranthene] results in decreased expression of GDPGP1 mRNA (PMID 28329830)
- [1-methylanthracene co-treated with fluoranthene] results in increased expression of GFOD1 mRNA (PMID 28329830)
- [1-methylanthracene co-treated with fluoranthene co-treated with Benzo(a)pyrene] results in decreased expression of GJA1 mRNA (PMID 29170806)
- [1-methylanthracene co-treated with fluoranthene co-treated with Benzo(a)pyrene] results in decreased expression of GJA1 protein (PMID 29170806)
- [1-methylanthracene co-treated with fluoranthene] results in increased degradation of and results in decreased expression of GJA1 protein (PMID 28329830)
- fluoranthene results in increased degradation of and results in decreased expression of GJA1 protein (PMID 28329830)
- [1-methylanthracene co-treated with fluoranthene] affects the expression of and affects the activity of GJB1 protein (PMID 28329830)
- fluoranthene affects the expression of and affects the activity of GJB1 protein (PMID 28329830)
- SB 203580 inhibits the reaction [[1-methylanthracene co-treated with fluoranthene] affects the expression of and affects the activity of GJB1 protein] (PMID 28329830)
- SB 203580 inhibits the reaction [fluoranthene affects the expression of and affects the activity of GJB1 protein] (PMID 28329830)
- [1-methylanthracene co-treated with fluoranthene] results in decreased expression of GLIS2 mRNA (PMID 28329830)
- [1-methylanthracene co-treated with fluoranthene] results in decreased expression of GLRX5 mRNA (PMID 28329830)
- [1-methylanthracene co-treated with fluoranthene] results in increased expression of GNB4 mRNA (PMID 28329830)
- [1-methylanthracene co-treated with fluoranthene] results in increased expression of GNL3 mRNA (PMID 28329830)
- [1-methylanthracene co-treated with fluoranthene] results in increased expression of GOLGA5 mRNA (PMID 28329830)
- [1-methylanthracene co-treated with fluoranthene] results in increased expression of GORAB mRNA (PMID 28329830)
- [1-methylanthracene co-treated with fluoranthene] results in decreased expression of GPATCH11 mRNA (PMID 28329830)
- [1-methylanthracene co-treated with fluoranthene] results in decreased expression of GPD1L mRNA (PMID 28329830)
- [1-methylanthracene co-treated with fluoranthene] results in decreased expression of GPR137B-PS mRNA (PMID 28329830)
- [1-methylanthracene co-treated with fluoranthene] results in increased expression of GRAMD1B mRNA (PMID 28329830)
- [1-methylanthracene co-treated with fluoranthene] results in increased expression of GRAMD4 mRNA (PMID 28329830)
- [1-methylanthracene co-treated with fluoranthene] results in decreased expression of GSTT3 mRNA (PMID 28329830)
- [1-methylanthracene co-treated with fluoranthene] results in increased expression of GTPBP2 mRNA (PMID 28329830)
- [1-methylanthracene co-treated with fluoranthene] results in increased expression of GTPBP4 mRNA (PMID 28329830)
- [1-methylanthracene co-treated with fluoranthene] results in decreased expression of GYS1 mRNA (PMID 28329830)
- [1-methylanthracene co-treated with fluoranthene] results in decreased expression of H2AC20 mRNA (PMID 28329830)
- [1-methylanthracene co-treated with fluoranthene] results in decreased expression of H2AX mRNA (PMID 28329830)
- [1-methylanthracene co-treated with fluoranthene] results in increased expression of H2BC8 mRNA (PMID 28329830)
- [1-methylanthracene co-treated with fluoranthene] results in decreased expression of HACD4 mRNA (PMID 28329830)
- [1-methylanthracene co-treated with fluoranthene] results in increased expression of HAS2 mRNA (PMID 28329830)
- SB 203580 inhibits the reaction [[1-methylanthracene co-treated with fluoranthene] results in increased expression of HAS2 mRNA] (PMID 28329830)
- [1-methylanthracene co-treated with fluoranthene] results in increased expression of HBEGF mRNA (PMID 28329830)
- [1-methylanthracene co-treated with fluoranthene] results in decreased expression of HCFC1R1 mRNA (PMID 28329830)
- [1-methylanthracene co-treated with fluoranthene] results in decreased expression of HCN2 mRNA (PMID 28329830)
- [1-methylanthracene co-treated with fluoranthene] results in increased expression of HDAC4 mRNA (PMID 28329830)
- [1-methylanthracene co-treated with fluoranthene] results in decreased expression of HDDC2 mRNA (PMID 28329830)
- [1-methylanthracene co-treated with fluoranthene] results in increased expression of HERPUD1 mRNA (PMID 28329830)
- [1-methylanthracene co-treated with fluoranthene] results in increased expression of HES1 mRNA (PMID 28329830)
- [1-methylanthracene co-treated with fluoranthene] results in decreased expression of HGSNAT mRNA (PMID 28329830)
- [1-methylanthracene co-treated with fluoranthene] results in decreased expression of HIGD1A mRNA (PMID 28329830)
- [1-methylanthracene co-treated with fluoranthene] results in increased expression of HINFP mRNA (PMID 28329830)
- [1-methylanthracene co-treated with fluoranthene] results in increased expression of HIVEP2 mRNA (PMID 28329830)
- [1-methylanthracene co-treated with fluoranthene] results in increased expression of HMGA2 mRNA (PMID 28329830)
- SB 203580 inhibits the reaction [[1-methylanthracene co-treated with fluoranthene] results in increased expression of HMGA2 mRNA] (PMID 28329830)
- [1-methylanthracene co-treated with fluoranthene] results in decreased expression of HMGCR mRNA (PMID 28329830)
- [1-methylanthracene co-treated with fluoranthene] results in decreased expression of HMGCS1 mRNA (PMID 28329830)
- [1-methylanthracene co-treated with fluoranthene] results in increased expression of HMOX1 mRNA (PMID 28329830)
- SB 203580 inhibits the reaction [[1-methylanthracene co-treated with fluoranthene] results in increased expression of HMOX1 mRNA] (PMID 28329830)
- [1-methylanthracene co-treated with fluoranthene] results in decreased expression of HS6ST1 mRNA (PMID 28329830)
- [1-methylanthracene co-treated with fluoranthene] results in decreased expression of HSBP1 mRNA (PMID 28329830)
- [1-methylanthracene co-treated with fluoranthene] results in decreased expression of HSD17B7 mRNA (PMID 28329830)
- [1-methylanthracene co-treated with fluoranthene] results in increased expression of HSPA1B mRNA (PMID 28329830)
- SB 203580 inhibits the reaction [[1-methylanthracene co-treated with fluoranthene] results in increased expression of HSPA1B mRNA] (PMID 28329830)
- [1-methylanthracene co-treated with fluoranthene] results in increased expression of HSPA5 mRNA (PMID 28329830)
- [phenanthrene co-treated with fluoranthene co-treated with pyrene] results in increased expression of ICAM1 mRNA (PMID 37888695)
- [phenanthrene co-treated with fluoranthene co-treated with pyrene] results in increased expression of ICAM1 protein (PMID 37888695)
- [1-methylanthracene co-treated with fluoranthene] results in decreased expression of IDH1 mRNA (PMID 28329830)
- [1-methylanthracene co-treated with fluoranthene] results in decreased expression of IDI1 mRNA (PMID 28329830)
- [1-methylanthracene co-treated with fluoranthene] results in increased expression of IER2 mRNA (PMID 28329830)
- [1-methylanthracene co-treated with fluoranthene] results in increased expression of IER3 mRNA (PMID 28329830)
- [1-methylanthracene co-treated with fluoranthene] results in increased expression of IER5 mRNA (PMID 28329830)
- [1-methylanthracene co-treated with fluoranthene] results in increased expression of IFI202B mRNA (PMID 28329830)
- [1-methylanthracene co-treated with fluoranthene] results in increased expression of IFI203 mRNA (PMID 28329830)
- [1-methylanthracene co-treated with fluoranthene] results in increased expression of IFI204 mRNA (PMID 28329830)
- [1-methylanthracene co-treated with fluoranthene] results in increased expression of IFI205 mRNA (PMID 28329830)
- [1-methylanthracene co-treated with fluoranthene] results in decreased expression of IFI30 mRNA (PMID 28329830)
- [1-methylanthracene co-treated with fluoranthene] results in increased expression of IFI47 mRNA (PMID 28329830)
- SB 203580 inhibits the reaction [[1-methylanthracene co-treated with fluoranthene] results in increased expression of IFI47 mRNA] (PMID 28329830)
- [phenanthrene co-treated with fluoranthene co-treated with pyrene] results in increased expression of IFNG protein (PMID 37888695)
- [1-methylanthracene co-treated with fluoranthene] results in increased expression of IFRD1 mRNA (PMID 28329830)
- [1-methylanthracene co-treated with fluoranthene] results in decreased expression of IFT70B mRNA (PMID 28329830)
- [1-methylanthracene co-treated with fluoranthene] results in increased expression of IGSF3 mRNA (PMID 28329830)
- [1-methylanthracene co-treated with fluoranthene] results in increased expression of IL12RB1 mRNA (PMID 28329830)
- [1-methylanthracene co-treated with fluoranthene] results in increased expression of IL13RA1 mRNA (PMID 28329830)
- [1-methylanthracene co-treated with fluoranthene] results in increased expression of IL13RA2 mRNA (PMID 28329830)
- [1-methylanthracene co-treated with fluoranthene] results in increased expression of IL17RA mRNA (PMID 28329830)
- [phenanthrene co-treated with fluoranthene co-treated with pyrene] results in increased expression of IL1B protein (PMID 37888695)
- [1-methylanthracene co-treated with fluoranthene] results in decreased expression of IL22RA1 mRNA (PMID 28329830)
- [1-methylanthracene co-treated with fluoranthene] results in increased expression of IL6 mRNA (PMID 28329830)
- [phenanthrene co-treated with fluoranthene co-treated with pyrene] results in increased expression of IL6 protein (PMID 37888695)
- SB 203580 inhibits the reaction [[1-methylanthracene co-treated with fluoranthene] results in increased expression of IL6 mRNA] (PMID 28329830)
- [1-methylanthracene co-treated with fluoranthene] results in decreased expression of IL6RA mRNA (PMID 28329830)
- [1-methylanthracene co-treated with fluoranthene] results in decreased expression of ILDR2 mRNA (PMID 28329830)
- [1-methylanthracene co-treated with fluoranthene] results in decreased expression of INKA2 mRNA (PMID 28329830)
- [1-methylanthracene co-treated with fluoranthene] results in increased expression of IPO7 mRNA (PMID 28329830)
- [1-methylanthracene co-treated with fluoranthene] results in decreased expression of IQCF5 mRNA (PMID 28329830)
- [1-methylanthracene co-treated with fluoranthene] results in increased expression of IRAK2 mRNA (PMID 28329830)
- [1-methylanthracene co-treated with fluoranthene] results in increased expression of IRF1 mRNA (PMID 28329830)
- [1-methylanthracene co-treated with fluoranthene] results in increased expression of IRF2 mRNA (PMID 28329830)
- [1-methylanthracene co-treated with fluoranthene] results in increased expression of IRF2BP2 mRNA (PMID 28329830)
- [1-methylanthracene co-treated with fluoranthene] results in increased expression of IRF2BPL mRNA (PMID 28329830)
- [1-methylanthracene co-treated with fluoranthene] results in increased expression of IRGM1 mRNA (PMID 28329830)
- SB 203580 inhibits the reaction [[1-methylanthracene co-treated with fluoranthene] results in increased expression of IRGM1 mRNA] (PMID 28329830)
- [1-methylanthracene co-treated with fluoranthene] results in increased expression of ITGB8 mRNA (PMID 28329830)
- [1-methylanthracene co-treated with fluoranthene] results in increased expression of ITPRIP mRNA (PMID 28329830)
- [1-methylanthracene co-treated with fluoranthene] results in increased expression of JDP2 mRNA (PMID 28329830)
- [1-methylanthracene co-treated with fluoranthene] results in increased expression of JMJD1C mRNA (PMID 28329830)
- [1-methylanthracene co-treated with fluoranthene] results in decreased expression of JRKL mRNA (PMID 28329830)
- [1-methylanthracene co-treated with fluoranthene] results in increased expression of JUN mRNA (PMID 28329830)
- [1-methylanthracene co-treated with fluoranthene] results in increased expression of JUNB mRNA (PMID 28329830)
- [1-methylanthracene co-treated with fluoranthene] results in increased expression of KANSL2-PS mRNA (PMID 28329830)
- [1-methylanthracene co-treated with fluoranthene] results in increased expression of KATNBL1 mRNA (PMID 28329830)
- [1-methylanthracene co-treated with fluoranthene] results in increased expression of KBTBD2 mRNA (PMID 28329830)
- [1-methylanthracene co-treated with fluoranthene] results in decreased expression of KCTD21 mRNA (PMID 28329830)
- [1-methylanthracene co-treated with fluoranthene] results in increased expression of KDM5A mRNA (PMID 28329830)
- [1-methylanthracene co-treated with fluoranthene] results in increased expression of KDM7A mRNA (PMID 28329830)
- [1-methylanthracene co-treated with fluoranthene] results in increased expression of KIF21B mRNA (PMID 28329830)
- [1-methylanthracene co-treated with fluoranthene] results in increased expression of KLF10 mRNA (PMID 28329830)
- [1-methylanthracene co-treated with fluoranthene] results in increased expression of KLF4 mRNA (PMID 28329830)
- SB 203580 inhibits the reaction [[1-methylanthracene co-treated with fluoranthene] results in increased expression of KLF4 mRNA] (PMID 28329830)
- [1-methylanthracene co-treated with fluoranthene] results in increased expression of KLF5 mRNA (PMID 28329830)
- SB 203580 inhibits the reaction [[1-methylanthracene co-treated with fluoranthene] results in increased expression of KLF5 mRNA] (PMID 28329830)
- [1-methylanthracene co-treated with fluoranthene] results in increased expression of KLF6 mRNA (PMID 28329830)
- [1-methylanthracene co-treated with fluoranthene] results in increased expression of KLF9 mRNA (PMID 28329830)
- [1-methylanthracene co-treated with fluoranthene] results in increased expression of KLHL21 mRNA (PMID 28329830)
- [1-methylanthracene co-treated with fluoranthene] results in decreased expression of KLHL42 mRNA (PMID 28329830)
- [1-methylanthracene co-treated with fluoranthene] results in decreased expression of KPNA2 mRNA (PMID 28329830)
- [1-methylanthracene co-treated with fluoranthene] results in decreased expression of KYAT3 mRNA (PMID 28329830)
- [1-methylanthracene co-treated with fluoranthene] results in decreased expression of L2HGDH mRNA (PMID 28329830)
- [1-methylanthracene co-treated with fluoranthene] results in decreased expression of LDHA mRNA (PMID 28329830)
- [1-methylanthracene co-treated with fluoranthene] results in decreased expression of LDLR mRNA (PMID 28329830)
- [1-methylanthracene co-treated with fluoranthene] results in decreased expression of LENG8 mRNA (PMID 28329830)
- [1-methylanthracene co-treated with fluoranthene] results in decreased expression of LEPROT mRNA (PMID 28329830)
- [1-methylanthracene co-treated with fluoranthene] results in decreased expression of LFNG mRNA (PMID 28329830)
- [1-methylanthracene co-treated with fluoranthene] results in decreased expression of LGALS9 mRNA (PMID 28329830)
- [1-methylanthracene co-treated with fluoranthene] results in increased expression of LIF mRNA (PMID 28329830)
- SB 203580 inhibits the reaction [[1-methylanthracene co-treated with fluoranthene] results in increased expression of LIF mRNA] (PMID 28329830)
- [1-methylanthracene co-treated with fluoranthene] results in increased expression of LMCD1 mRNA (PMID 28329830)
- [1-methylanthracene co-treated with fluoranthene] results in decreased expression of LMLN mRNA (PMID 28329830)
- [1-methylanthracene co-treated with fluoranthene] results in decreased expression of LMNB1 mRNA (PMID 28329830)
- [1-methylanthracene co-treated with fluoranthene] results in increased expression of LMO4 mRNA (PMID 28329830)
- [1-methylanthracene co-treated with fluoranthene] results in decreased expression of LPCAT3 mRNA (PMID 28329830)
- [1-methylanthracene co-treated with fluoranthene] results in increased expression of LRIG1 mRNA (PMID 28329830)
- [1-methylanthracene co-treated with fluoranthene] results in increased expression of LRRC2 mRNA (PMID 28329830)
- [1-methylanthracene co-treated with fluoranthene] results in increased expression of LRRC8C mRNA (PMID 28329830)
- [1-methylanthracene co-treated with fluoranthene] results in increased expression of LRRC8D mRNA (PMID 28329830)
- [1-methylanthracene co-treated with fluoranthene] results in decreased expression of LSS mRNA (PMID 28329830)
- [1-methylanthracene co-treated with fluoranthene] results in decreased expression of LURAP1L mRNA (PMID 28329830)
- [1-methylanthracene co-treated with fluoranthene] results in increased expression of LY96 mRNA (PMID 28329830)
- [1-methylanthracene co-treated with fluoranthene] results in increased expression of LYSMD3 mRNA (PMID 28329830)
- [1-methylanthracene co-treated with fluoranthene] results in increased expression of LYST mRNA (PMID 28329830)
- [1-methylanthracene co-treated with fluoranthene] results in increased expression of MAF mRNA (PMID 28329830)
- [1-methylanthracene co-treated with fluoranthene] results in increased expression of MAFF mRNA (PMID 28329830)
- [1-methylanthracene co-treated with fluoranthene] results in increased expression of MAFK mRNA (PMID 28329830)
- [1-methylanthracene co-treated with fluoranthene] results in increased expression of MAP3K2 mRNA (PMID 28329830)
- [1-methylanthracene co-treated with fluoranthene] results in increased expression of MAP3K20 mRNA (PMID 28329830)
- [1-methylanthracene co-treated with fluoranthene] results in increased phosphorylation of and results in increased activity of MAPK1 protein (PMID 28329830)
- fluoranthene results in increased phosphorylation of and results in increased activity of MAPK1 protein (PMID 28329830)
- [1-methylanthracene co-treated with fluoranthene] results in increased phosphorylation of and results in increased activity of MAPK3 protein (PMID 28329830)
- fluoranthene results in increased phosphorylation of and results in increased activity of MAPK3 protein (PMID 28329830)
- [1-methylanthracene co-treated with fluoranthene] results in decreased expression of MARF1 mRNA (PMID 28329830)
- [1-methylanthracene co-treated with fluoranthene] results in decreased expression of MARVELD1 mRNA (PMID 28329830)
- [1-methylanthracene co-treated with fluoranthene] results in increased expression of MAST4 mRNA (PMID 28329830)
- [1-methylanthracene co-treated with fluoranthene] results in decreased expression of MBLAC2 mRNA (PMID 28329830)
- [1-methylanthracene co-treated with fluoranthene] results in decreased expression of MBOAT1 mRNA (PMID 28329830)
- [1-methylanthracene co-treated with fluoranthene] results in increased expression of MCC mRNA (PMID 28329830)
- [1-methylanthracene co-treated with fluoranthene] results in increased expression of MED13L mRNA (PMID 28329830)
- [1-methylanthracene co-treated with fluoranthene] results in decreased expression of MEDAG mRNA (PMID 28329830)
- [1-methylanthracene co-treated with fluoranthene] results in increased expression of MEF2D mRNA (PMID 28329830)
- [1-methylanthracene co-treated with fluoranthene] results in decreased expression of MEIS2 mRNA (PMID 28329830)
- [1-methylanthracene co-treated with fluoranthene] results in decreased expression of MFSD9 mRNA (PMID 28329830)
- [1-methylanthracene co-treated with fluoranthene] results in increased expression of MIA2 mRNA (PMID 28329830)
